# G protein complex (Gngt2, Kcnj6, Gnb1)

Organism: Mus musculus
Source: CORUM
Purification: pull down
Reference: PMID 12743112

Subunits (3):
- Gngt2 (guanine nucleotide binding protein (G protein), gamma transducing activity polypeptide 2): Guanine nucleotide-binding protein G
- Gnb1 (guanine nucleotide binding protein (G protein), beta 1): Guanine nucleotide-binding protein G
- Kcnj6 (potassium inwardly-rectifying channel, subfamily J, member 6): G protein-activated inward rectifier potassium channel 2 

Functions: G-protein coupled receptor signaling pathway; signaling
